Curated chemical-gene interactions, Comparative Toxicogenomics Database
Organism: Mus musculus

The compound results in increased expression of mRNA:
- Igf1 (PMID 15810991)

Compound: zinc methionine (MeSH C074508)
